Relations of Homo sapiens DUOX1 in PhosphoSitePlus, through Pathway Commons

DUOX1 has its phosphorylation controlled by PRKACA [PMID 19144650, 22617229, 24719451].